RTT101 (SGD:S000003583)
Organism: Saccharomyces cerevisiae S288C
Type: Gene Ontology causal activity model

Annotated activities:
- RTT101 acts in regulation of mitotic nuclear division [mutant phenotype: PMID 12676951]
- RTT101 acts in transposable element silencing [mutant phenotype: PMID 11779788]
- RTT101 acts in replication fork processing [mutant phenotype: PMID 18704118]
- RTT101 acts in nonfunctional rRNA decay [mutant phenotype: PMID 22505030]
- RTT101 has ubiquitin-protein transferase activity [direct assay: PMID 12676951]
Other statements:
- RTT101 (located in cytoplasm) [high throughput direct assay: PMID 14562095]
- RTT101 (located in nucleus) [high throughput direct assay: PMID 14562095]
- RTT101 (part of Cul8-RING ubiquitin ligase complex) [direct assay: PMID 20139071]